Hypothetical pathway of Nɛ-acetyl-Beta-lysine synthesis in methanogenic archaea
Lysine-2,3-Aminomutase and β-Lysine Acetyltransferase Genes of Methanogenic Archaea Are Salt Induced and Are Essential for the Biosynthesis of Nɛ-Acetyl-β-Lysine and Growth at High Salinity. K. Pflüger, et al. Appl Environ Microbiol. 2003 Oct;69(10):6047-6055. PMC201229, F1

Hypothetical pathway of Nɛ-acetyl-β-lysine synthesis in methanogenic archaea. α-Lysine is converted by the activity of a lysine-2,3-aminomutase to β-lysine, which is then acetylated to Nɛ-acetyl-β-lysine.
